EC 2.5.1.32: 15-cis-phytoene synthase (BRENDA) (part 1 of 3)
Reaction: 2 geranylgeranyl diphosphate = 15-cis-phytoene + 2 diphosphate
Class: Transferases > Transferring alkyl or aryl groups, other than methyl groups > Transferring alkyl or aryl groups, other than methyl groups (only sub-subclass identified to date)
Synonyms: AtPSY, CitPsy, CrtB, fruit-specific phytoene synthase, geranylgeranyl-diphosphate geranylgeranyltransferase, phytoene synthase, phytoene synthase 1, phytoene synthetase, phytoene-synthetase, prephytoene-diphosphate synthase, Psase, PSY, PSY1, PSY1a, PSY1b, PSY2, PSY3, synthetase, phytoene, Zmpsy1
BRENDA pathways: carotenoid biosynthesis; isoprenoid biosynthesis
KEGG pathways: Biosynthesis of secondary metabolites; Carotenoid biosynthesis
MetaCyc pathways: lycopadiene biosynthesis; neurosporene biosynthesis; trans-lycopene biosynthesis I; trans-lycopene biosynthesis II (oxygenic phototrophs and green sulfur bacteria)

Jones, B.L.; Porter, J.W. Enzymatic synthesis of phytoene (1985), Methods Enzymol., 110, 209-220.
Organisms: Solanum lycopersicum
Substrates and products: geranylgeranyl diphosphate + geranylgeranyl diphosphate -> prephytoene diphosphate + diphosphate
Cofactors: ATP (stimulates)
Metals and ions: Mg2+ (required); Mn2+
Activators (+): ATP (stimulates); dithiothreitol (activates); NADP+ (weak stimulation)
Inhibitors (-): iodoacetamide; NEM; p-hydroxymercuribenzoate
KM: 0.026 mM for geranylgeranyl diphosphate
Localisation: plastid
Source tissue: fruit
Molecular weight: 200000 Da (gel filtration)

Maudinas, B.; Bucholtz, M.L.; Papastephanou, C.; Katiyar, S.S.; Briedis, A.V.; Porter, J.W. Adenosine 5-triphosphate stimulation of the activity of a partially purified phytoene synthetase complex (1975), Biochem. Biophys. Res. Commun., 66, 430-436.
Organisms: Solanum lycopersicum
Substrates and products: geranylgeranyl diphosphate + geranylgeranyl diphosphate -> prephytoene diphosphate + diphosphate
Cofactors: ATP (1.3 mM, 7fold stimulation, most probably an allosteric effector)
Metals and ions: Mn2+ (required)
Activators (+): ATP (1.3 mM, 7fold stimulation, most probably an allosteric effector); CTP (0.67 mM, 2.5fold stimulation); GTP (0.67 mM, 2.5fold stimulation); UTP (0.67 mM, 2.5fold stimulation)
Localisation: plastid
Source tissue: fruit
Molecular weight: 200000 Da (gel filtration)

Gregonis, D.E.; Rilling, H.C. The stereochemistry of trans-phytoene synthesis. Some observations on lycopersene as a carotene precursor and a mechanism for the synthesis of cis- and trans-phytoene (1974), Biochemistry, 13, 1538-1542.
Organisms: Mycobacterium sp.
Substrates and products: geranylgeranyl diphosphate + geranylgeranyl diphosphate -> prephytoene diphosphate + diphosphate

Dogbo, O.; Laferriere, A.; D'Harlingue, A.; Camara, B. Carotenoid biosynthesis: isolation and characterization of a bifunctional enzyme catalyzing the synthesis of phytoene (1988), Proc. Natl. Acad. Sci. USA, 85, 7054-7058.
Organisms: Capsicum annuum
Protein: a single polypeptide catalyzes the 2-step reaction from geranylgeranyl diphosphate to phytoene
Substrates and products: geranylgeranyl diphosphate + geranylgeranyl diphosphate -> prephytoene diphosphate + diphosphate (the same enzyme catalyzes two consecutive reactions: 1. the synthesis of prephytoene diphosphate and 2. the synthesis of phytoene); prephytoene diphosphate -> phytoene + diphosphate (the same enzyme catalyzes two consecutive reactions: 1. the synthesis of prephytoene diphosphate and 2. the synthesis of phytoene)
Metals and ions: Mn2+ (absolute requirement for Mn2+, half-maximal activity at 0.2 mM. No other divalent cation can substitute efficiently for Mn2+)
KM: 0.0027 mM for prephytoene diphosphate (pH 7.6, 30°C); 0.003 mM for geranylgeranyl diphosphate (pH 7.6, 30°C)
Specific activity: 0.067 µmol/min/mg
Localisation: chromoplast (stroma)
Source tissue: fruit
Subunits: monomer (1 * 47500, SDS-PAGE)
Molecular weight: 47500 Da (1 * 47500, SDS-PAGE)
pH optimum: 7.6
Storage: -20°C, 50 mM Tris-HCl buffer, pH 7.6, 2 mM dithiothreitol, 0.3 M NaCl, 30% glycerol, stable for 1 year

Camara, B. Plant phytoene synthase complex: component enzymes, immunology, and biogenesis (1993), Methods Enzymol., 214, 352-365.
Organisms: Capsicum sp.
Protein: phytoene synthase complex consists of isopentenyl diphosphate isomerase, geranylgeranyl diphosphate synthase (EC 2.5.1.1) and phytoene synthase (EC 2.5.1.32)
Natural substrates and products: geranylgeranyl diphosphate + geranylgeranyl diphosphate -> prephytoene diphosphate + diphosphate (the enzyme is involved in the pathway of phytoene synthesis)
Substrates and products: Geranyl diphosphate -> ?; geranylgeranyl diphosphate + geranylgeranyl diphosphate -> prephytoene diphosphate + diphosphate
KM: 0.001 mM for geranyl diphosphate (pH 7.6)
Localisation: chloroplast (more highly expressed in chromoplasts compared to chloroplasts); chromoplast (more highly expressed in chromoplasts compared to chloroplasts)
Source tissue: fruit
Subunits: dimer (2 * 36000-37000)
pH optimum: 7-7.6

Maudinas, B.; Bucholtz, M.L.; Papastephanou, C.; Katiyar, S.S.; Briedis, A.V.; Porter, J.W. The partial purification and properties of a phytoene synthesizing enzyme system (1977), Arch. Biochem. Biophys., 180, 354-362.
Organisms: Solanum lycopersicum
Substrates and products: geranylgeranyl diphosphate + geranylgeranyl diphosphate -> prephytoene diphosphate + diphosphate
Inhibitors (-): NADPH
Localisation: plastid
Source tissue: fruit
Molecular weight: 200000 Da (phytoene synthesizing enzyme system, gel filtration)
pH optimum: 6.8
pH range: 6.4-7.3 (pH 6.4: about 45% of maximal activity, pH 7.3: about 70% of maximal activity)
Temperature optimum: 23-32 °C
Temperature range: 12-37 °C (12°C: about 60% of maximal activity, 37°C: about 20% of maximal activity)
Storage: activity can be maintained if 30% glycerol and 10 mM dithiothreitol are present during storage of the enzyme system

Bartley, G.E.; Viitanen, P.V.; Bacot, K.O.; Scolnik, P.A. A tomato gene expressed during fruit ripening encodes an enzyme of the carotenoid biosynthesis pathway (1992), J. Biol. Chem., 267, 5036-5039.
Organisms: Solanum lycopersicum
Substrates and products: geranylgeranyl diphosphate + geranylgeranyl diphosphate -> prephytoene diphosphate + diphosphate
Localisation: chromoplast (peripheral plastid membrane); membrane (peripheral plastid membrane)
Post-translational modification: proteolytic modification (expression during fruit ripening as a 47000 Da protein which, upon import into isolated chloroplasts, is processed to a mature 42000 Da form)

Chamovitz, D.; Misawa, N.; Sandmann, G.; Hirschberg, J. Molecular cloning and expression in Escherichia coli of a cyanobacterial gene coding for phytoene synthase, a carotenoid biosynthesis enzyme (1992), FEBS Lett., 296, 305-310.
Organisms: Synechococcus sp.
Protein: PCC7942, a single polypeptide catalyzes the 2-step reaction from geranylgeranyl diphosphate to phytoene
Substrates and products: geranylgeranyl diphosphate + geranylgeranyl diphosphate -> prephytoene diphosphate + diphosphate (the same enzyme catalyzes two consecutive reactions: 1. the synthesis of prephytoene diphosphate and 2. the synthesis of phytoene); prephytoene diphosphate -> phytoene + diphosphate (the same enzyme catalyzes two consecutive reactions: 1. the synthesis of prephytoene diphosphate and 2. the synthesis of phytoene)
Subunits: x * 35800, calculation from nucleotide sequence
Molecular weight: 35800 Da (x * 35800, calculation from nucleotide sequence)
Cloning: expression in Escherichia coli

Gregonis, D.E.; Rilling, H.C. Photoinduced prephytoene pyrophosphate synthesis in a mycobacterium sp (1973), Biochem. Biophys. Res. Commun., 54, 449-454.
Organisms: Mycobacterium sp.
Natural substrates and products: geranylgeranyl diphosphate + geranylgeranyl diphosphate -> prephytoene diphosphate + diphosphate (first fully photoinduced step in carotenogenesis)
Substrates and products: geranylgeranyl diphosphate + geranylgeranyl diphosphate -> prephytoene diphosphate + diphosphate

Misawa, N.; Nakagawa, M.; Kobayashi, K.; Yamano, S.; Izawa, Y.; Nakamura, K.; Harashima, K. Elucidation of the Erwinia uredovora carotenoid biosynthetic pathway by functional analysis of gene products expressed in Escherichia coli (1990), J. Bacteriol., 172, 6704-6712.
Organisms: Pantoea ananatis
Protein: 20D3, ATCC 19321
Substrates and products: geranylgeranyl diphosphate + geranylgeranyl diphosphate -> prephytoene diphosphate + diphosphate
Cloning: expression in Escherichia coli. Two genes for the two reaction steps: 1. formation of phytoene diphosphate from geranylgeranyl diphosphate and 2. formation of phytoene from prephytoene diphosphate

Neudert, U.; Martinez-Ferez, I.M.; Fraser, P.D.; Sandmann, G. Expression of an active phytoene synthase from Erwinia uredovora and biochemical properties of the enzyme (1998), Biochim. Biophys. Acta, 1392, 51-58.
Organisms: Pantoea ananatis
Substrates and products: geranylgeranyl diphosphate + geranylgeranyl diphosphate -> prephytoene diphosphate + diphosphate (the same enzyme catalyzes two consecutive reactions: 1. the synthesis of prephytoene diphosphate and 2. the synthesis of phytoene); prephytoene diphosphate -> phytoene + diphosphate (the same enzyme catalyzes two consecutive reactions: 1. the synthesis of prephytoene diphosphate and 2. the synthesis of phytoene); prephytoene diphosphate -> phytoene + diphosphate (the phytoene formed in vitro is present in both a 15-cis and all-trans isomeric configuration)
Cofactors: ATP (required)
Metals and ions: Mg2+ (Mn2+ or Mg2+ required); Mn2+ (Mn2+ or Mg2+ required)
Activators (+): ATP (required)
Inhibitors (-): phosphate; squalestatin (IC50: 0.015 mM)
IC50: 0.015 mM for squalestatin (IC50: 0.015 mM)
Cloning: overexpressed to about 20% of the total cellular protein in Escherichia coli. Formation of the active phytoene synthase has the effect of suppressing the growth of the expressing strain. Inhibition of growth arises from the depletion of the substrate geranylgeranyl diphosphate which, in Escherichia coli, is necesssary for the synthesis of essential propyldiphosphate derivatives. In order to overcome the poor growth characteristics of the phytoene expressing strain, the enzyme level is increased by co-expressing the isoprenoid biosynthetic genes crtE and idi, encoding Erwinia geranylgeranyl diphosphate synthase and Rhodobacter isopentenyl diphosphate isomerase, respectively

Misawa, N.; Truesdale, M.R.; Sandmann, G.; Fraser, P.D.; Bird, C.; Schuch, W.; Bramley, P.M. Expression of a tomato cDNA coding for phytoene synthase in Escherichia coli, phytoene formation in vivo and in vitro, and functional analysis of the various truncated gene products (1994), J. Biochem., 116, 980-985.
Organisms: Solanum lycopersicum
Substrates and products: geranylgeranyl diphosphate + geranylgeranyl diphosphate -> prephytoene diphosphate + diphosphate
Source tissue: fruit
Post-translational modification: proteolytic modification (the size of the transit peptide of phytoene synthase from ripe fruit is approximatyle 9000 Da, corresponding to about 80 amino acid residues)
Variants: the size of the transit peptide of phytoene synthase from ripe fruit is approximatyle 9000 Da, corresponding to about 80 amino acid residues. Removal of further N-terminal amino acids up to 114 from the enzyme, to yield a protein of apparent molecular mass 3400 Da, increases its catalytic activity in Escherichia coli
Cloning: full length and truncated cDNA expression constructs of the phytoene synthase gene from tomato ligated into a pUC8 cloning vector, expression in Escherichia coli carrying Erwinia uredovora geranylgeranyl diphosphate synthase gene

Schledz, M.; Al-Babili, S.; Lintig, J.v.; Haubruck, H.; Rabbani, S.; Kleinig, H.; Beyer, P. Phytoene synthase from Narcissus pseudonarcissus: functional expression, galactolipid requirement, topological distribution in chromoplasts and induction during flowering (1996), Plant J., 10, 781-792.
Organisms: Narcissus pseudonarcissus
Substrates and products: geranylgeranyl diphosphate + geranylgeranyl diphosphate -> prephytoene diphosphate + diphosphate
Metals and ions: Mg2+ (stimulatory in presence of Mn2+); Mn2+ (absolute requirement, optimum at 1 mM)
Activators (+): galactose (or galactose moieties in galactolipids are required)
Inhibitors (-): fructose
Localisation: chromoplast; membrane (the soluble enzyme is complexed and inactive, the membrane-bound enzyme is active); soluble (the soluble enzyme is complexed and inactive, the membrane-bound enzyme is active)
Source tissue: flower (inner corona of, in all stages the steady-state phytoene synthase transcript levels are low); more activity in green leaves
Variants: the full-length overexpressed enzyme exhibits very reduced catalytic activity compared with an overexpressed N-truncated form, with its transit sequence of 214 base pairs removed from the psy cDNA at the 5'-end by site-directed mutagenesis. The shortened form readily binds to lipid bilayers
Cloning: overexpressed in insect Sf9 cells using the baculovirus lipofection system. The full-length overexpressed enzyme exhibits very reduced catalytic activity compared with an overexpressed N-truncated form, with its transit sequence of 214 base pairs removed from the psy cDNA at the 5'-end by site-directed mutagenesis. The shortened form readily binds to lipid bilayers

Burkhardt, P.K.; Beyer, P.; Wunn, J.; Kloti, A.; Armstrong, G.A.; Schledz, M.; Von Lintig, J.; Potrykus, I. Transgenic rice (Oryza sativa) endosperm expressing daffodil (Narcissus pseudo-narcissus) phytoene synthase accumulates phytoene, a key intermediate of provitamin A biosynthesis (1997), Plant J., 11, 1071-1078.
Organisms: Narcissus pseudonarcissus
Natural substrates and products: geranylgeranyl diphosphate + geranylgeranyl diphosphate -> prephytoene diphosphate + diphosphate (first of four specific enzymes necessary for beta-carotene biosynthesis in plants)
Substrates and products: geranylgeranyl diphosphate + geranylgeranyl diphosphate -> prephytoene diphosphate + diphosphate
Source tissue: endosperm
Cloning: the Japonica rice model variety Taipei 309 is transformed by microprojectile bombardment with a cDNA coding for phytoene synthase under the control of either a constitutive or an endosperm-specific promoter. In transgenic rice plants the enzyme is active
Application: nutrition (engineering of a critical step in provitamin A biosynthesis in a non-photosynthetic, carotenoid-lacking plant tissue, important implications for long-term prospects of overcoming worldwide vitamin A deficiency)

Iwata-Reuyl, D.; Math, S.K.; Desai, S.B.; Poulter, C.D. Bacterial phytoene synthase: molecular cloning, expression, and characterization of Erwinia herbicola phytoene synthase (2003), Biochemistry, 42, 3359-3365.
Organisms: Pantoea agglomerans
Natural substrates and products: geranylgeranyl diphosphate + geranylgeranyl diphosphate -> prephytoene diphosphate + diphosphate (first pathway-specific step in carotenoid biosynthesis)
Substrates and products: geranylgeranyl diphosphate + geranylgeranyl diphosphate -> prephytoene diphosphate + diphosphate (the same enzyme catalyzes two consecutive reactions: 1. the synthesis of prephytoene diphosphate and 2. the synthesis of phytoene); prephytoene diphosphate -> phytoene + diphosphate (the same enzyme catalyzes two consecutive reactions: 1. the synthesis of prephytoene diphosphate and 2. the synthesis of phytoene; product: 15,15'-Z-phytoene is the sole product)
Metals and ions: Mn2+ (required); Mn2+ (maximal activity at 0.25 mM)
Activators (+): Tween 80 (detergent required, maximal activity at 0.08%)
Localisation: soluble (upon induction the recombinant enzyme constitutes 5-10% of the total soluble protein)
Variants: to facilitate purification of the recombinant enzyme, the structural gene for Psase is modified by site-directed mutagenesis to incorporate a C-terminal Glu-Glu-Phe tripeptide to allow purification by immunoaffinity chromatography on an immobilized monoclonal anti-alpha-tubulin antibody YL1/2 column
Subunits: x * 34500, recombinant enzyme, SDS-PAGE
Molecular weight: 34500 Da (x * 34500, recombinant enzyme, SDS-PAGE)
pH optimum: 8.2
pH range: 6.8-8.8 (about 70% of maximal activity at pH 6.8 and pH 8.8)
Storage: flash frozen in liquid N2 and stored at -80°C, stable for at least 6 months
Cloning: expression in Escherichia coli
Purification: to facilitate purification of the recombinant enzyme, the structural gene for Psase is modified by site-directed mutagenesis to incorporate a C-terminal Glu-Glu-Phe tripeptide to allow purification by immunoaffinity chromatography on an immobilized monoclonal anti-alpha-tubulin antibody YL1/2 column

Fraser, P.D.; Schuch, W.; Bramley, P.M. Phytoene synthase from tomato (Lycopersicon esculentum) chloroplasts - partial purification and biochemical properties (2000), Planta, 211, 361-369.
Organisms: Solanum lycopersicum
Substrates and products: geranylgeranyl diphosphate + geranylgeranyl diphosphate -> prephytoene diphosphate + diphosphate
Metals and ions: Mn2+ (Mn2+ and ATP in combination are essential for catalytic activity, the effect is stoichiometric from 0.5-2.0 mM. Km for Mn2+ is 0.4 mM)
Activators (+): ATP (Mn2+ and ATP are essential for catalytic activity, the effect is stoichiometric from 0.5-2 mM. Km for ATP is 2.0 mM); Triton X-100 (0.1 w/v, 5fold stimulation); Tween 60 (0.1 w/v, 5fold stimulation)
Inhibitors (-): ADP; AMP; beta-carotene; Chlorophyll; GTP; Mn2+ (above 2 mM); NADP+; NADPH; phosphate; squalestatin
Ki: 0.000007 mM for squalestatin (pH 8.0, 28°C, chloroplast enzyme); 0.000009 mM for squalestatin (pH 8.0, 28°C, chromoplast enzyme); 0.0002 mM for NADP+ (pH 8.0, 28°C, chloroplast enzyme and chromoplast enzyme); 0.1 mM for NADPH (pH 8.0, 28°C, chloroplast enzyme); 0.2 mM for phosphate (pH 8.0, 28°C, chloroplast enzyme and chromoplast enzyme); 0.4 mM for NADPH (pH 8.0, 28°C, chromoplast enzyme); 0.5 mM for phosphate (pH 8.0, 28°C, chromoplast enzyme); 1 mM for AMP (pH 8.0, 28°C, chloroplast enzyme); 3 mM for ADP (pH 8.0, 28°C, chloroplast enzyme); 4.3 mM for GTP (pH 8.0, 28°C, chloroplast enzyme); 4.3 mM for ADP (pH 8.0, 28°C, chromoplast enzyme)
KM: 0.005 mM for geranylgeranyl diphosphate (pH 8.0, 28°C, enzyme from chloroplast); 0.01 mM for geranylgeranyl diphosphate (pH 8.0, 28°C, enzyme from chromoplast)
Localisation: membrane (membrane-associated. Treatment with high ionic strength buffer or mild non-ionic detergent is required for solubilization)
Source tissue: fruit; leaf (low activity in young leaf)
Subunits: the enzyme is functional in a monomeric state, under optimal native conditions it is associated with a large protein complex, at least 200000 Da, which contains other terpenoid enzymes
Molecular weight: 43000 Da (native PAGE)
pH optimum: 6.5 (enzyme from chloroplast); 7.5 (enzyme from chromoplast)
Thermal stability: 4 °C (10 h, stable)
Storage: -70°C, 50 mM Tris, pH 7.5, 10% v/v glycerol, 80% of the activity retained
Purification: partial

Welsch, R.; Beyer, P.; Hugueney, P.; Kleinig, H.; von Lintig, J. Regulation and activation of phytoene synthase, a key enzyme in carotenoid biosynthesis, during photomorphogenesis (2000), Planta, 211, 846-854.
Organisms: Sinapis alba
Substrates and products: geranylgeranyl diphosphate + geranylgeranyl diphosphate -> prephytoene diphosphate + diphosphate
Activators (+): the enzyme is localized at thylakoid membranes in mature chloroplasts. Under certain light conditions, e.g. far-red light, the increase in PSY mRNA and protein levels is not accompanied by an increase in enzymatic activity. Under these conditions the enzyme is localized in the prolamellar body fraction in a mostly enzymatically inactive form. Subsequent illumination of dark-grown and/or in far-red light seedlings with white light causes the decay of these structures and a topological relocalization of PSY to developing thylakoids which results in its enzymatic activation. The light-dependent mechanism of regulation may contribute to ensuring a spatially and temporally coordinated increase in both carotenoid and chlorophyll contents
Localisation: chloroplast (localized at thylakoid membranes in mature chloroplasts); etioplast prolamellar body (under certain light conditions, e.g. far-red light, the increase in PSY mRNA and protein levels are not accompanied by an increase in enzymatic activity. Under those conditions the enzyme is localized in the prolamellar body fraction in a mostly enzymatically inactive form)
Source tissue: cotyledon

Fraser, P.D.; Kiano, J.W.; Truesdale, M.R.; Schuch, W.; Bramley, P.M. Phytoene synthase-2 enzyme activity in tomato does not contribute to carotenoid synthesis in ripening fruit (1999), Plant Mol. Biol., 40, 687-698.
Organisms: Haematococcus lacustris, Solanum lycopersicum
Protein: Q9AU04 [Haematococcus lacustris]; Mill. Cv. Ailsa Craig [Solanum lycopersicum]
Natural substrates and products: geranylgeranyl diphosphate + geranylgeranyl diphosphate -> prephytoene diphosphate + diphosphate (key enzyme in astaxanthin biosynthesis. Application of environmental stress results in increased steady-state mRNA level, light-induced expression of the gene may be under photosynthetic control) [Haematococcus lacustris]; geranylgeranyl diphosphate + geranylgeranyl diphosphate -> prephytoene diphosphate + diphosphate (phytoene synthase-2 enzyme activity in tomato does not contribute to carotenoid synthesis in ripening fruit) [Solanum lycopersicum]
Substrates and products: geranylgeranyl diphosphate + geranylgeranyl diphosphate -> prephytoene diphosphate + diphosphate [Solanum lycopersicum, Haematococcus lacustris]
Source tissue: fruit [Solanum lycopersicum]
Cloning: isolation of the gene [Haematococcus lacustris]

Shewmaker, C.K.; Sheehy, J.A.; Daley, M.; Colburn, S.; Ke, D.Y. Seed-specific overexpression of phytoene synthase: increase in carotenoids and other metabolic effects (1999), Plant J., 20, 401-412X.
Organisms: Pantoea ananatis
Substrates and products: geranylgeranyl diphosphate + geranylgeranyl diphosphate -> prephytoene diphosphate + diphosphate
Cloning: Agrobacterium-mediated transformation of hypocotyl explants of Brassica napus, 50fold increase in carotenoid levels
Application: nutrition (50fold increase in carotenoid levels in green embryos of Brassica napus after overexpression of bacterial phytoene synthase. Brassica and perhaps other oil seed crops may be used as commercial sources of carotenoids)

Fraser, P.D.; Romer, S.; Shipton, C.A.; Mills, P.B.; Kiano, J.W.; Misawa, N.; Drake, R.G.; Schuch, W.; Bramley, P.M. Evaluation of transgenic tomato plants expressing an additional phytoene synthase in a fruit-specific manner (2002), Proc. Natl. Acad. Sci. USA, 99, 1092-1097.
Organisms: Pantoea ananatis
Substrates and products: geranylgeranyl diphosphate + geranylgeranyl diphosphate -> prephytoene diphosphate + diphosphate
Cloning: overexpression in Lycopersicon esculentum, fruit-specific expression is achieved by using the tomato polygalacturonase promoter, and the enzyme is targeted to the chromoplast by the tomato phytoene synthase-1 transit sequence, total fruit carotenoids of primary transformants are 2-4fold higher than the control
Application: nutrition (elevation of lycopene in tomato fruit by genetic manipulation of carotenoid biosynthesis using the fruit-specific expression of a bacterial phytoene synthase)

Oberhauser, V.; Gaudin, J.; Fonne-Pfister, R.; Schar, H.P. New target enzyme(s) for bisphosphonates: inhibition of geranylgeranyl diphosphate synthase (1998), Pestic. Biochem. Physiol., 60, 111-117.
Organisms: Narcissus sp., Ocimum basilicum, Vicia faba
Substrates and products: geranylgeranyl diphosphate + geranylgeranyl diphosphate -> prephytoene diphosphate + diphosphate [Vicia faba, Ocimum basilicum, Narcissus sp.]
Inhibitors (-): CGA 103586 [Narcissus sp., Ocimum basilicum, Vicia faba]

Kim, I.J.; Ko, K.C.; Nam, T.S.; Kim, Y.W.; Chung, W.I.; Kim, C.S. Expression and activity of citrus phytoene synthase and beta-carotene hydroxylase in Escherichia coli (2003), J. Microbiol., 41, 212-218.
Organisms: Citrus sp.
Protein: gene crtB
Natural substrates and products: geranylgeranyl diphosphate + geranylgeranyl diphosphate => prephytoene diphosphate + diphosphate (enzyme is involved in carotenoid biosynthesis, pathway overview)
Substrates and products: geranylgeranyl diphosphate + geranylgeranyl diphosphate => prephytoene diphosphate + diphosphate
Localisation: chloroplast (enzyme contains a chloroplast transit peptide)
Variants: recombinant in vivo reconstitution of carotinoid biosynthesis by expression of genes crtE, crtX, crtY, crtI, and crtB encoding enzymes involved in the pathway from Pantoea ananatis and citrus genes crtB and crtZ encoding CitPsy and CitChx, i.e. phytoene synthase and beta-carotene hydroxylase, in Escherichia coli strain BL21(DE3), carotinoid pigment content analysis of recombinant bacteria, overview
Subunits: x * 28000, about, recombinant enzyme, SDS-PAGE
Molecular weight: 28000 Da (x * 28000, about, recombinant enzyme, SDS-PAGE)
Cloning: gene crtB, DNA and amino acid sequence determination and analysis, functional expression of the His-tagged enzyme lacking the chloroplast transit peptide in Escherichia coli strain BL21(DE3) mostly in inclusion bodies
Names used: CitPsy; PSY

Salvini, M.; Bernini, A.; Fambrini, M.; Pugliesi, C. cDNA cloning and expression of the phytoene synthase gene in sunflower (2005), J. Plant Physiol., 162, 479-484.
Organisms: Helianthus annuus
Protein: psy (Q9FEY7)
Natural substrates and products: geranylgeranyl diphosphate + geranylgeranyl diphosphate -> prephytoene diphosphate + diphosphate (controlling key enzyme in carotenoid biosynthesis in chloroplasts, the enzyme expression is regulated during leaf development/expansion)
Substrates and products: geranylgeranyl diphosphate + geranylgeranyl diphosphate -> prephytoene diphosphate + diphosphate
Activators (+): light (light-dependent increase in carotinoid production)
Localisation: chloroplast (enzyme contains a putative N-terminal chloroplast transit peptide)
Source tissue: cotyledon (high expression level); leaf (young and mature, high expression level); the enzyme expression is regulated during leaf development/expansion, organ-specific enzyme expression; root (very low expression level); stem (low expression level)
Cloning: Psy gene, DNA and amino acid sequence determination and analysis, phylogenetic analysis
Names used: PSY

Ahn, H.M.; Oh, H.J.; Jeon, G.L.; Lee, S.Y.; Song, K.J. Agrobacterium-mediated transformation of rape (Brassica napus) with phytoene synthase (2006), Hortic. Environ. Biotechnol., 47, 117-122.
Organisms: Citrus sp.
Cloning: expressed in Brassica naupus
Names used: PSY

Yan, Y.; Zhu, Y.H.; Jiang, J.G.; Song, D.L. Cloning and sequence analysis of the phytoene synthase gene from a unicellular chlorophyte, Dunaliella salina (2005), J. Agric. Food Chem., 53, 1466-1469.
Organisms: Dunaliella salina
Protein: Q66UF6
Substrates and products: geranylgeranyl diphosphate + geranylgeranyl diphosphate -> prephytoene diphosphate + diphosphate
Molecular weight: 47300 Da (calculated from sequence of cDNA)
pI: 8.67 (calculated from sequence of cDNA)
Names used: PSY

Kita, M.; Kato, M.; Ban, Y.; Honda, C.; Yaegaki, H.; Ikoma, Y.; Moriguchi, T. Carotenoid accumulation in Japanese apricot (Prunus mume Siebold & Zucc.): molecular analysis of carotenogenic gene expression and ethylene regulation (2007), J. Agric. Food Chem., 55, 3414-3420.
Organisms: Prunus mume
Protein: PmPSY-1 (A4F1Y6)
Substrates and products: geranylgeranyl diphosphate + geranylgeranyl diphosphate -> prephytoene diphosphate + diphosphate
Source tissue: fruit
Names used: PSY

Inoue, K.; Furbee, K.J.; Uratsu, S.; Kato, M.; Dandekar, A.M.; Ikoma, Y. Catalytic activities and chloroplast import of carotenogenic enzymes from citrus (2006), Physiol. Plant., 127, 561-570.
Organisms: Citrus sinensis
Protein: Q2I739
Localisation: chloroplast; membrane
Source tissue: flavedo
Molecular weight: 49500 Da (calculated from sequence of cDNA); 50000 Da (SDS-PAGE)
Names used: CitPsy

Tao, N.; Hu, Z.; Liu, Q.; Xu, J.; Cheng, Y.; Guo, L.; Guo, W.; Deng, X. Expression of phytoene synthase gene (Psy) is enhanced during fruit ripening of Cara Cara navel orange (Citrus sinensis Osbeck) (2007), Plant Cell Rep., 26, 837-843.
Organisms: Citrus sinensis
Protein: cultivars Cara Cara and Washington
Source tissue: albedo; flavedo; fruit
Names used: PSY

Campisi, L.; Fambrini, M.; Michelotti, V.; Salvini, M.; Giuntini, D.; Pugliesi, C. Phytoene accumulation in sunflower decreases the transcript levels of the phytoene synthase gene (2006), Plant Growth Regul., 48, 79-87.
Organisms: Helianthus annuus
Protein: psy (Q9FEY7) (precursor; common sunflower)
Source tissue: leaf
Names used: PSY

Schaub, P.; Al-Babili, S.; Drake, R.; Beyer, P. Why is golden rice golden (yellow) instead of red? (2005), Plant Physiol., 138, 441-450.
Organisms: Oryza sativa
Source tissue: endosperm
Names used: PSY

Mayrhofer, S.; Teuber, M.; Zimmer, I.; Louis, S.; Fischbach, R.J.; Schnitzler, J.P. Diurnal and seasonal variation of isoprene biosynthesis-related genes in grey poplar leaves (2005), Plant Physiol., 139, 474-484.
Organisms: Populus sp.
Source tissue: leaf
Names used: PSY
Organism: Populus x canescens, Grey poplar

Schofield, A.; Paliyath, G. Modulation of carotenoid biosynthesis during tomato fruit ripening through phytochrome regulation of phytoene synthase activity (2005), Plant Physiol. Biochem., 43, 1052-1060.
Organisms: Solanum lycopersicum
Protein: PSY1 (P08196)
Substrates and products: geranylgeranyl diphosphate + geranylgeranyl diphosphate -> prephytoene diphosphate + diphosphate
Metals and ions: Mg2+ (1 mM, 40-50% stimulating effect); Mn2+ does not have any stimulatory effect
Activators (+): ATP (stimulatory to PSY activity above 5 mM)
Inhibitors (-): ATP (20 mM, inhibitory effect); Mg2+ (50 mM, inhibitory effect); Triton X-100 (0.2%, total inhibition); Tween 20 (0.2%, total inhibition)
KM: 0.0374 mM for geranylgeranyl diphosphate (in 400 mM Tris (pH 6.5), 10 mM sodium ascorbate, 5 mM MgCl2, 0.5 mM MnCl2, 3 mM ATP and 0.02 mM FAD)
Source tissue: fruit
pH optimum: 6.5-8.5
Purification: Sephadex G-25 gel filtration and ammonium sulfate fractionation
Names used: PSY

Han, H.; Li, Y.; Zhou, S. Overexpression of phytoene synthase gene from Salicornia europaea alters response to reactive oxygen species under salt stress in transgenic Arabidopsis (2008), Biotechnol. Lett., 30, 1501-1507.
Organisms: Salicornia europaea
Protein: PSY (A1KYX8)
Variants: overexpression in Arabidopsis thaliana enhances the growth of plants. In presence of 0.1 M NaCl, the photosynthesis rate and photosystem II activity increase by about 50%, compared to wild-type seedling. Transgenic lines display higher activities of superoxide dismutase and peroxidase and lower contents of H2O2 and malondialdehyde
Subunits: x * 47200, calculated
Molecular weight: 47200 Da (x * 47200, calculated)
Cloning: expression in Arabidopsis thaliana
Application: agriculture (Arabidopsis thaliana plants overexpressing Salicornia europea phytoene synthase gene show higher tolerance to salt stress than wild-type by increased photosynthesis efficiency and antioxidative capacity)

Li, F.; Vallabhaneni, R.; Wurtzel, E.T. PSY3, a new member of the phytoene synthase gene family conserved in the Poaceae and regulator of abiotic stress-induced root carotenogenesis (2008), Plant Physiol., 146, 1333-1345.
Organisms: Zea mays
Protein: isoform PSY3
Localisation: chloroplast (sequence contains a 51-residue transit peptide)
Source tissue: leaf (abiotic stress leads to increases in isoform PSY2 transcript levels); isoform PSY1 mRNA is not increased by abiotic stress in any tissue examined; root (drought-stressed root shows elevated levels of isoform PSY3 transcripts and abscisic acid, the effect is reversed by hydratation. Increase in isoform PSY3 mRNA correlates with carotenoid accumulation and with increase in 9-cis-epoxycarotenoid dioxygenase transcripts, and blocking of carotenoid biosynthesis interferes with stress-induced accumulation of abscisic acid)
Post-translational modification: proteolytic modification (sequence contains a 51-residue chloroplast transit peptide. Protein is predicted to be 47300 Dalton and to be processed to a 41900 Dalton mature form)
Subunits: x * 47300, protein including transit peptide, x * 41900, mature form, calculated
Molecular weight: 41900 Da (x * 47300, protein including transit peptide, x * 41900, mature form, calculated); 47300 Da (x * 47300, protein including transit peptide, x * 41900, mature form, calculated)
Cloning: expression in Escherichia coli